# TTC39B
Organism: Homo sapiens
Identifier: Q5VTQ0
Protein name: Tetratricopeptide repeat protein 39B

Regulation collected from pathway and interaction resources:
- AR (Androgen receptor) regulates transcription of TTC39B [HTRIdb; PMID 20610535]
- FOXP3 (Forkhead box protein P3) regulates transcription of TTC39B [HTRIdb; PMID 20554955]
- Binding partners, no direction known: VAPB [HINT, HuRI, IntAct; PMID 33961781, 32296183]

Intercellular roles and location: intracellular, transmembrane